eukaryotic protein translation
Signed pathway graph from BioCarta. Organism: Homo sapiens.

- 48s Ribosome subunit is a complex of eIF4F/mRNA, 43s Ribosome subunit
- 40s Ribosome subunit/RNA strand is a complex of EIF1, 48s Ribosome subunit
- EIF-2 is a complex of 48s Ribosome subunit
- EIF3S10 is released or formed from 48s Ribosome subunit
- 40s Ribosome subunit/60s Ribosome Subunit/RNA strand is a complex of EIF5B, 60s Ribosome Subunit, 40s Ribosome subunit/RNA strand
- 40s Ribosome subunit/60s Ribosome Subunit/RNA strand promotes (+) translation (process)
- 40s Ribosome subunit is released or formed from ITGB4BP, 40s Ribosome subunit/60s Ribosome Subunit/RNA strand
- 40s Ribosome subunit/eIF3 is a complex of EIF3S10, 40s Ribosome subunit
- 43s Ribosome subunit is a complex of EIF1AX, EIF1, EIF5, EIF-2, 40s Ribosome subunit/eIF3
- 60s Ribosome Subunit is released or formed from 40s Ribosome subunit/60s Ribosome Subunit/RNA strand

Genes (6): EIF1, EIF1AX, EIF3A, EIF5, EIF5B, EIF6